Organism: Homo sapiens
Source: EMBRACE, flag

Members (160):
- A0A7I2YQ93, ADAM12, ADORA2B, ADRA2B, ANGPT1, ANGPTL2, ANGPTL3, ANGPTL4, AXL, BDNF, BGN, BMP2, BMP4, BMP5, C1QTNF1, CALCRL, CCL11, CCL13, CCL7, CCL8, CCN1, CCR10, CCR9, CCRL2, CD46, CD63, CD81, CLDN4, CLEC11A, CNTF, CNTNAP1, COL14A1, COL1A1, COL1A2, COL3A1, COL5A1, COL5A2, COL6A1, COL7A1, COL8A1, CP, CRIPTO, CSPG4, CTF1, CTHRC1, DCBLD2, DCN, DDR2, DKK2, EDN3
- EDNRA, EFEMP1, EFEMP2, EFNA5, EGFR, ERBB2, F2R, FAP, FBLN1, FGF1, FGF12, FGF2, GALR2, GDF10, GDF9, GFRA2, GIPR, GJB2, GPC3, HCRT, HMGB1, HMMR, IGF2, IGF2R, IL12RB1, IL13RA1, IL17RB, IL17RC, IL1R1, IL1RAP, IL1RL2, IL2RA, IL31RA, IL34, IL4, IL7, ITGA1, ITGA8, ITGAV, ITGB1, ITGB3BP, JAG1, KCNJ10, KIT, LAMA1, LAMA2, LAMA4, LAMB1, LAMC3, LIFR
- LIN7C, LPAR1, LRPAP1, LRRC4, LRRC4C, MAS1, MCAM, MDK, MFAP5, MFGE8, MMP9, MRC2, MYOC, NGF, NGFR, NID1, NODAL, NOTCH3, NPPC, NPY1R, NRG4, NRP1, NRTN, NTS, OLR1, P2RY14, PDGFA, PDGFRB, PENK, PGF, PLA2R1, PLSCR4, PLTP, POMC, PPY, PROS1, PRSS23, PTDSS1, PTGIR, PTH1R, PTN, ROR1, S1PR3, SDC2, SEMA6D, SERPINC1, SERPINE2, SERPING1, SPON2, TBXA2R
- TFPI, THBS2, TIMP3, TNFRSF19, TNFRSF21, TNFSF4, TNFSF9, VTN, WNT4, WNT5A

Category: mural cell